# FHL3 homodimer

Organism: Homo sapiens
Source: CORUM
Cell line: in vitro, human heart cDNA library
Purification: two hybrid
Reference: PMID 11046156

FHL3 protein forms homodimer complexes.

Subunits (1):
- FHL3 (four and a half LIM domains 3): Four and a half LIM domains protein 3; 2 copies

Functions: protein binding; regulation of DNA-templated transcription
